C2CD3
Organism: Homo sapiens
Identifier: Q4AC94
Protein name: C2 domain-containing protein 3

Regulation collected from pathway and interaction resources:
AR (Androgen receptor) regulates transcription of C2CD3 [HTRIdb; PMID 20610535]
FOXP3 (Forkhead box protein P3) regulates transcription of C2CD3 [HTRIdb; PMID 20554955]
HIF1A (Hypoxia-inducible factor 1-alpha) regulates transcription of C2CD3 [HTRIdb; PMID 19828020]
Binding partners, no direction known: OFD1 [HINT, IntAct; PMID 24997988, 26496610]

Intercellular roles and location: intracellular